Curated chemical-gene interactions, Comparative Toxicogenomics Database
Organism: Homo sapiens

The compound results in increased activity of protein:
- CYP19A1 (PMID 30817981)
- ESR1 (PMID 18028983)
- NR1I3 (PMID 28927721)

The compound results in increased expression of mRNA:
- ESR1, ESR2 (PMID 12737316)
- CYP19A1 (PMID 30817981)

The compound binds to protein:
- ESR1 (PMID 12753421)
- ESR2 (PMID 31836225)

The compound results in increased expression of protein:
- PGR, TFF1 (PMID 12753421)

Interactions in context:
- the compound inhibits the reaction [[6-fluorotestosterone co-treated with Norgestrel] binds to and results in increased activity of AR protein] (PMID 33049310)
- the compound inhibits the reaction [Metribolone binds to AR protein] (PMID 16916032)
- the compound binds to and results in increased activity of ESR1 protein (PMID 33049310)
- the compound binds to and results in increased activity of ESR2 protein (PMID 33049310)
- the compound binds to and results in increased activity of NR1I2 protein (PMID 33049310)
- the compound binds to and results in increased activity of PPARG protein (PMID 33049310)
- UGT2B11 protein results in increased glucuronidation of the compound (PMID 8333863)
- UGT2B15 protein results in increased glucuronidation of the compound (PMID 28500425, 8399210)
- UGT2B15 protein results in increased metabolism of the compound (PMID 7835232)

Effects on cell and tissue processes:
- the compound results in increased estradiol secretion, in MCF-7 Cells (PMID 30817981)
- the compound results in increased estradiol secretion, in Mammary Glands, Human, Cell Line, Tumor (PMID 30817981)
- the compound results in increased estradiol secretion, in Mammary Glands, Human, Fibroblasts, Cell Line (PMID 30817981)

Compound: 4-phenylphenol (MeSH C019046)
